Ortholog: bcl2 associated transcription factor 1
KEGG ortholog K13087
Symbol: BCLAF1

Functional classification:
- KEGG Orthology (KO) > Brite Hierarchies > Protein families: genetic information processing > Spliceosome
- Spliceosome > Common components > Common spliceosomal components > General mRNP proteins

Genes in model organisms:
- Homo sapiens (human): BCLAF1
- Mus musculus (house mouse): Bclaf1
- Rattus norvegicus (rat): Bclaf1

References:
- Sarras H et al. In search of a function for BCLAF1. ScientificWorldJournal 10:1450-61 (2010) PMID:20661537
- Bracken CP et al. Regulation of cyclin D1 RNA stability by SNIP1. Cancer Res 68:7621-8 (2008) PMID:18794151
